# Dhrs3, dehydrogenase/reductase (SDR family) member 3 (Rattus norvegicus)

Lipid-related gene in the LIPID MAPS Proteome Database (LMP013364). Gene ID 313689. UniProt Q3B7V0.

Alternate names: short-chain dehydrogenase/reductase 3; retinal dehydrogenase/reductase family member 3;
Map Location: 5q36
Similarity: Belongs to the short-chain dehydrogenases/reductases (SDR) family
KEGG pathways: Metabolic pathways; Retinol metabolism
Reactome pathways: Disease; Diseases associated with visual transduction; Signal Transduction; The retinoid cycle in cones (daylight vision); Visual phototransduction
GO function: retinol dehydrogenase activity (IEA)
GO process: bone morphogenesis (IEA); cardiac septum morphogenesis (IEA); negative regulation of retinoic acid receptor signaling pathway (IEA); outflow tract morphogenesis (IEA); palate development (IEA); regulation of ossification (IEA); retinoid metabolic process (IEA)
Domains: Glucose/ribitol dehydrogenase; NAD(P)-binding domain; Short-chain dehydrogenase/reductase SDR